Curated chemical-gene interactions, Comparative Toxicogenomics Database
Organism: Mus musculus

Interactions in context:
- GABRA1 protein affects the susceptibility to the compound (PMID 12490572)
- GABRB2 protein affects the susceptibility to the compound (PMID 12490572)

Compound: Flurazepam (MeSH D005479)
